Reaction: DIBOA + Flavin + H2O = 2-hydroxy-2H-1,4-benzoxazin-3(4H)-one + Reduced flavin + O2
Not balanced or not checked.
Compounds:
- DIBOA (MNXM1108040; chebi:63558), C8H7NO4, charge 0, SMILES O=C1C(O)OC2=C(C=CC=C2)N1O
- Flavin (MNXM729101; seedM:cpd11630), C12H9N4O2*, charge 0, SMILES [*]N1C2=CC(C)=C(C)C=C2N=C2C(=O)NC(=O)N=C21
- H2O (WATER; mnx:WATER), H2O, charge 0, SMILES [H]O[H]
- 2-hydroxy-2H-1,4-benzoxazin-3(4H)-one (MNXM1426; chebi:63559), C8H7NO3, charge 0, SMILES O=C1NC2=C(C=CC=C2)OC1O
- Reduced flavin (MNXM728242; seedM:cpd21035), C12H11N4O2*, charge 0, SMILES [*]N1C2=CC(C)=C(C)C=C2NC2C(=O)NC(=O)N=C21
- O2 (MNXM735438; chebi:15379), O2, charge 0, SMILES O=O

The same reaction in each source database:
- ModelSEED: O2 + HBOA + Reduced flavin = H2O + H+ + DIBOA + Flavin

Names: 2-hydroxy-1,4-benzoxazin-3-one monooxygenase
EC numbers: 1.14.14.110 (2-hydroxy-1,4-benzoxazin-3-one monooxygenase)
Source identifiers: ModelSEED rxn42737
MetaNetX MNXR184776
